Adenylo-succinic acid = AMP + Fumaric acid ( Purine nucleotides and Nucleosides metabolism )

Organism: Homo sapiens
Source: INOH (Pathway Commons 12) MI0020226

Steps:

Reaction 1: Lyase process
Reaction: Adenylo-succinic acid <=> AMP + Fumaric acid
Location: cell
Catalyst: ADSL
Where:
  Adenylo-succinic acid = N(6)-(1,2-dicarboxyethyl)-AMP
Follows, from another pathway: ATP + AMP = 2 ADP ( Purine nucleotides and Nucleosides metabolism ); AMP + Pyrophosphate = Adenine + D-5-Phospho-ribosyl 1-diphosphate ( Purine nucleotides and Nucleosides metabolism )

Genes (1): ADSL